Causal activity model. Organism: Danio rerio.

1. activity of ptp4a3a [mutant phenotype: PMID 41828563]
   is causally upstream of or within epiboly [mutant phenotype: PMID 41828563]

Gene products: ptp4a3a

Model: Epiboly enabled by ptp4a3a Drer